MNXR137068: Lactitol dihydrate transport via proton symport

Reaction: PMF [side 1] + Lactitol dihydrate [side 1] = PMF [side 2] + Lactitol dihydrate [side 2]
Mass and charge balanced. Transport between compartments.
Compounds:
- PMF (MNXM01; mnx:PMF), H, charge 1, SMILES [H+]
- Lactitol dihydrate (MNXM8832; chebi:34810), C12H28O13, charge 0, SMILES O.O.OC[C@@H](O)[C@@H](O[C@@H]1O[C@H](CO)[C@H](O)[C@H](O)[C@H]1O)[C@H](O)[C@@H](O)CO

The same reaction in each source database:
- ModelSEED rxn12546 (Lactitol dihydrate transport via proton symport): H+ [outside] + Lactitol dihydrate [outside] = H+ [inside] + Lactitol dihydrate [inside]
